Irreversible inhibition of hepatic VKOR by binding of AR at tyrosine 139, Failure to cycle vitamin K epoxide to vitamin K to form vitamin K hydroquinone
Key event 1134, AOP-Wiki

Level of organisation: Molecular
Component: process vitamin K metabolic process (GO:0042373), object vitamin K (CHEBI:28384), action abnormal
Component: process signaling (GO:0023052), object androgen receptor (PR:000004191), action decreased
Component: process catalytic activity (GO:0003824), object Vitamin K Epoxide Reductases (D064417), action decreased
Downstream events: Failure in gamma-glutamyl carboxylation of  clotting factors II, VII, IX and X, Under carboxylation of clotting factors (e.g., des-gamma-carboxy prothrombin)

Part of:
- Anticoagulant rodenticide inhibition of vitamin K epoxide reductase resulting coagulopathy and hemorrhage (AOP 187, as molecular initiating event)